Text mining of the figure suggests these Homo sapiens genes: BIK, BID, ULK1, ATG5, ATG12, ATG7, ATG101, ATG13, XIAP, MTOR

Caption: Components of the apoptosis pathway modulate the autophagy pathway. (a) Bcl-2 proteins module the Vps34–-beclin1 complex. Beclin1 has a BH3 domain allowing it to bind to Bcl-2 proteins. Prosurvival Bcl-2 proteins (Bcl-2, Bcl-XL, and Mcl-1) can form a complex with beclin1, preventing the formation of the Vps34–beclin1 complex and downregulating autophagy. BH3-only proteins (BIK, BID, BIM, and PUMA) indirectly positively regulate autophagy. The proapoptotic protein, BAX, negatively regulates autophagy by enhancing caspase-mediated cleavage of beclin1 and preventing it from interacting with Vps34. (b) p53 can both positively and negatively modulate the autophagy pathway depending on its cellular localization. Cytoplasmic p53 negatively regulates autophagy by binding to FIP200, resulting in the destabilization of the ULK1/2 complex. Nuclear p53 positively regulates autophagy by inducing the transcription of AMPK, mTOR, and DRAM. (c) IAP proteins interact with various components of the autophagy machinery. Survivin downregulates autophagy by inhibiting the Atg12–Atg5–Atg16 complex and Atg7. Apollon positively regulates autophagy initiation through the upstream kinases AMPK and ULK1. Apollon also inhibits the fusion between autophagosomes and lysosomes. Similarly, XIAP can positively or negatively modulate the autophagy pathway via beclin1 and LC3 expression, respectively. (d) The death domain of FADD has been shown to upregulate autophagy under certain cellular circumstances, while under different cellular conditions, elevated autophagy has been shown to degrade DR4 and DR5.
Paper: Cell Survival and Cell Death at the Intersection of Autophagy and Apoptosis: Implications for Current and Future Cancer Therapeutics. Nicole Bata, et al. ACS Pharmacol Transl Sci. 2021 Dec 10;4(6):1728-1746. PMC8669714, F3
Pathway figure: Cell Survival and Cell Death at the Intersection of Autophagy and Apoptosis: Implications for Current and Future Cancer Therapeutics
